One subsystem of Nogales2020 - Genome-scale metabolic network of Pseudomonas putida (iJN1462) (BioModels BIOMD0000001093), a genome-scale metabolic model of Pseudomonas putida: 19 reactions and 34 genes.
The model assigns no subsystems; reactions are grouped by the KEGG pathway of their KEGG reaction, so a group may be only a fragment of its pathway.

- Citrate <-> Cis-Aconitate + H2O in the cytosol. Aconitase (half-reaction A, Citrate hydro-lyase) (EC 4.2.1.3), encoded by acnA-I or acnB.
- Cis-Aconitate + H2O <-> Isocitrate in the cytosol. Aconitase (half-reaction B, Isocitrate hydro-lyase) (EC 4.2.1.3), encoded by acnB or acnA-I.
- Isocitrate + Nicotinamide adenine dinucleotide phosphate <-> 2-Oxoglutarate + CO2 + Nicotinamide adenine dinucleotide phosphate - reduced in the cytosol. Isocitrate dehydrogenase (NADP) (EC 1.1.1.42), encoded by idh or icd.
- Acetate + ATP + Coenzyme A -> Acetyl-CoA + AMP + Diphosphate in the cytosol. Acetyl-CoA synthetase (EC 6.2.1.1), encoded by acsA-I or acsA-II or aacs.
- Acetyl-CoA + Phosphate <-> Acetyl phosphate + Coenzyme A in the cytosol. Phosphotransacetylase (EC 2.3.1.8), encoded by pta.
- 2 Acetyl-CoA <-> Acetoacetyl-CoA + Coenzyme A in the cytosol. Acetyl-CoA C-acetyltransferase (EC 2.3.1.9), encoded by fadA or yqeF or bktB.
- Acetoacetyl-CoA + Coenzyme A -> 2 Acetyl-CoA in the cytosol. 3-ketoacyl-CoA thiolase (EC 2.3.1.9), encoded by pcaF-II or PP_2215.
- Acetyl-CoA + ATP + Bicarbonate -> ADP + H+ + Malonyl CoA + Phosphate in the cytosol. Acetyl-CoA carboxylase (EC 6.4.1.2), encoded by accA and accB and accC and accD.
- Fumarate + H2O <-> L-Malate in the cytosol. Fumarase (EC 4.2.1.2), encoded by fumC-I or fumC-II or PP_0897.
- L-Malate + Nicotinamide adenine dinucleotide <-> H+ + Nicotinamide adenine dinucleotide - reduced + Oxaloacetate in the cytosol. Malate dehydrogenase (EC 1.1.1.37, 1.1.1.299), encoded by mdh.
- (S)-3-Hydroxybutanoyl-CoA + Nicotinamide adenine dinucleotide -> Acetoacetyl-CoA + H+ + Nicotinamide adenine dinucleotide - reduced in the cytosol. 3-hydroxyacyl-CoA dehydrogenase (acetoacetyl-CoA) (EC 1.1.1.35), encoded by fadB or fadBA or hbd.
- 5,10-Methylenetetrahydrofolate + Nicotinamide adenine dinucleotide phosphate <-> 5,10-Methenyltetrahydrofolate + Nicotinamide adenine dinucleotide phosphate - reduced in the cytosol. Methylenetetrahydrofolate dehydrogenase (NADP) (EC 1.5.1.5), encoded by folD-I or folD-II.
- H2O + 5,10-Methenyltetrahydrofolate <-> 10-Formyltetrahydrofolate + H+ in the cytosol. Methenyltetrahydrofolate cyclohydrolase (EC 3.5.4.9, 1.5.1.15), encoded by folD-II or folD-I.
- 2 H+ + 5,10-Methylenetetrahydrofolate + Nicotinamide adenine dinucleotide - reduced -> 5-Methyltetrahydrofolate + Nicotinamide adenine dinucleotide in the cytosol. 5,10-methylenetetrahydrofolate reductase (NADH) (EC 1.5.1.20), encoded by metF.
- ATP + Bicarbonate + Pyruvate -> ADP + H+ + Oxaloacetate + Phosphate in the cytosol. Pyruvate carboxylase (EC 6.4.1.1), encoded by pycA and pycB.
- ATP + H2O + Pyruvate -> AMP + 2 H+ + Phosphoenolpyruvate + Phosphate in the cytosol. Phosphoenolpyruvate synthase (EC 2.7.9.2), encoded by ppsA.
- CO2 + H2O + Phosphoenolpyruvate -> H+ + Oxaloacetate + Phosphate in the cytosol. Phosphoenolpyruvate carboxylase (EC 4.1.1.31), encoded by ppc.
- ATP + Coenzyme A + Succinate <-> ADP + Phosphate + Succinyl-CoA in the cytosol. Succinyl-CoA synthetase (ADP-forming) (EC 6.2.1.5), encoded by sucC and sucD.
- (S)-3-Hydroxybutanoyl-CoA <-> Crotonoyl-CoA + H2O in the cytosol. 3-hydroxyacyl-CoA dehydratase (3-hydroxybutanoyl-CoA) (EC 4.2.1.150, 4.2.1.17, 4.2.1.55), encoded by PP_2217 or fadB.

Genes: acnA-I, acnB, acsA-I, acsA-II, aacs, fumC-I, fumC-II, PP_0897, fadB, fadBA, hbd, idh, icd, pcaF-II, PP_2215, mdh, folD-II, folD-I, metF, pycA, pycB, ppc, ppsA, pta, sucC, sucD, fadA, yqeF, bktB, accA, accB, accC, accD, PP_2217

Subsystem: Carbon fixation pathways in prokaryotes